# AP3M1
Organism: Homo sapiens
Identifier: Q9Y2T2
Protein name: AP-3 complex subunit mu-1

Regulation collected from pathway and interaction resources:
Binding partners, no direction known: CRMP1 [HuRI, IntAct; PMID 25416956, 32296183]; RSPH14 [HINT, HuRI, IntAct; PMID 33961781, 25416956, 32296183]; SIPA1L2 [HuRI, IntAct; PMID 25416956, 32296183]; SLC12A4 [HuRI, IntAct; PMID 32296183]; TGOLN2 [HINT, HPRD; PMID 10814565, 15254094, 9794796]

Intercellular roles and location: intracellular